00230 - Purine metabolism in Parageobacillus thermoglucosidasius
Subsystem of Parageobacillus thermoglucosidasius NCIMB 11955 genome-scale model (BioModels BIOMD0000001084), a genome-scale metabolic model of Parageobacillus thermoglucosidasius. It holds 85 reactions and 78 genes.

reaction | equation | compartment | EC | gene rule | PMID
ATP phosphohydrolase | H2O + ATP → H+ + ADP + Orthophosphate | cytosol | 3.6.3.34, 3.6.3.20, 3.6.3.53, 3.6.3.8, 3.6.3.32, 3.6.4.12, 3.6.3.48, 3.6.3.40, 3.6.3.9, 3.6.3.23, 3.6.3.22, 3.6.3.54, 3.6.3.1, 3.6.1.8, 3.6.3.29, 3.6.3.17, 3.6.3.50, 3.6.3.39, 3.6.3.19, 3.6.3.4, 3.6.3.35, 3.6.3.16, 3.6.4.4, 3.6.3.37, 3.6.4.8, 3.6.3.31, 3.6.3.6, 3.6.4.5, 3.6.3.52, 3.6.3.2, 3.6.3.14, 3.6.3.51, 3.6.3.25, 3.6.3.38, 3.6.3.33, 3.6.3.43, 3.6.4.10, 3.6.4.13, 3.6.3.3, 3.6.3.10, 3.6.3.24, 3.6.3.44, 3.6.3.15, 3.6.3.5, 3.6.1.3, 3.6.1.15, 3.6.4.2, 3.6.4.3, 3.6.3.42, 3.6.3.11, 3.6.3.28, 3.6.3.30, 3.6.4.1, 3.6.4.11, 3.6.3.47, 3.6.4.6, 3.6.3.36, 3.6.3.21, 3.6.3.12, 3.6.3.18, 3.6.3.26, 3.6.3.27, 3.6.3.7, 3.6.4.9, 3.6.4.7, 3.6.3.46, 3.6.3.41, 3.6.3.49 | RTMO00197 or RTMO00196 or RTMO00193 or RTMO00194 or RTMO04075 or RTMO00373 or RTMO03395 or RTMO02535 or RTMO04972 or RTMO03714 or RTMO00200 or RTMO01034 or RTMO00201 or RTMO00199 or RTMO00198 | -
ATP:AMP phosphotransferase | AMP + ATP ⇌ 2 ADP | cytosol | 2.7.4.3 | RTMO05248 | -
Urea amidohydrolase | H2O + 2 H+ + Urea → 2 Ammonium + CO2 | cytosol | 3.5.1.5 | RTMO01680 or RTMO01679 or RTMO01678 | -
ATP:UDP phosphotransferase | UDP + ATP ⇌ UTP + ADP | cytosol | 2.7.4.6 | RTMO04294 or RTMO05248 | -
adenosine 5-monophosphate phosphohydrolase | H2O + AMP → Adenosine + Orthophosphate | cytosol | 3.1.3.5 | RTMO02081 or RTMO03070 | -
ATP:adenosine 5-phosphotransferase | Adenosine + ATP → AMP + H+ + ADP | cytosol | 2.7.1.74, 2.7.1.20 | RTMO02909 | -
Adenosine:phosphate alpha-D-ribosyltransferase | Adenosine + H+ + Orthophosphate ⇌ Adenine + Ribose 1-phosphate | cytosol | 2.4.2.1 | RTMO00732 or RTMO01098 | -
AMP:diphosphate phospho-D-ribosyltransferase | 5-Phospho-alpha-D-ribose 1-diphosphate + Adenine → Pyrophosphate + AMP + 2 H+ | cytosol | 2.4.2.8, 2.4.2.7 | RTMO02962 or RTMO04957 | -
Adenine aminohydrolase | H2O + Adenine + H+ → Ammonium + Hypoxanthine | cytosol | 3.5.4.2 | RTMO00392 | -
IMP:diphosphate phospho-D-ribosyltransferase | 5-Phospho-alpha-D-ribose 1-diphosphate + Hypoxanthine → IMP + Pyrophosphate + H+ | cytosol | 2.4.2.8 | RTMO02962 | -
inosine 5-monophosphate phosphohydrolase | H2O + IMP → Inosine + H+ + Orthophosphate | cytosol | 3.1.3.5, 3.1.3.99 | RTMO02081 or RTMO03070 | -
inosine:phosphate alpha-D-ribosyltransferase | Inosine + H+ + Orthophosphate ⇌ Hypoxanthine + Ribose 1-phosphate | cytosol | 2.4.2.15, 2.4.2.1 | RTMO00732 or RTMO01098 | -
Deoxyinosine:orthophosphate ribosyltransferase | Deoxyinosine + H+ + Orthophosphate ⇌ Hypoxanthine + 2-Deoxy-D-ribose | cytosol | 2.4.2.1, 2.4.2.4 | RTMO00732 or RTMO01098 | -
Deoxyguanosine:orthophosphate ribosyltransferase | Deoxyguanosine + H+ + Orthophosphate ⇌ Guanine + 2-Deoxy-D-ribose | cytosol | 2.4.2.1, 2.4.2.4 | RTMO00732 or RTMO01098 | -
Deoxyadenosine:orthophosphate ribosyltransferase | Deoxyadenosine + H+ + Orthophosphate ⇌ Adenine + 2-Deoxy-D-ribose | cytosol | 2.4.2.1 | RTMO00732 or RTMO01098 | -
2-deoxy-D-ribose 1-phosphate 1,5-phosphomutase | 2-Deoxy-D-ribose ⇌ 2-Deoxy-D-ribose 5-phosphate | cytosol | 5.4.2.7 | RTMO01099 | -
GMP:diphosphate 5-phospho-alpha-D-ribosyltransferase | 5-Phospho-alpha-D-ribose 1-diphosphate + Guanine → GMP + Pyrophosphate + H+ | cytosol | 2.4.2.8 | RTMO04344 or RTMO04957 or RTMO02962 | -
ATP:GMP phosphotransferase | GMP + ATP ⇌ GDP + ADP | cytosol | 2.7.4.8 | RTMO02531 | -
guanosine 5-monophosphate phosphohydrolase | H2O + GMP → Guanosine + H+ + Orthophosphate | cytosol | 3.1.3.5 | RTMO03070 or RTMO02081 | -
guanosine:phosphate alpha-D-ribosyltransferase | Guanosine + H+ + Orthophosphate ⇌ Guanine + Ribose 1-phosphate | cytosol | 2.4.2.15, 2.4.2.1 | RTMO00732 or RTMO01098 | -
D-Ribose 1,5-phosphomutase | Ribose 1-phosphate ⇌ D-Ribose 5-phosphate | cytosol | 5.4.2.7 | RTMO05282 or RTMO02036 or RTMO01099 | -
ATP:D-ribose-5-phosphate diphosphotransferase | D-Ribose 5-phosphate + ATP ⇌ 5-Phospho-alpha-D-ribose 1-diphosphate + AMP | cytosol | 2.7.6.1 | RTMO02943 | -
5-phosphoribosylamine:diphosphate phospho-alpha-D-ribosyltransferase (glutamate-amidating) | H2O + 5-Phospho-alpha-D-ribose 1-diphosphate + L-Glutamine → Pyrophosphate + L-Glutamate + H+ + 5-Phosphoribosylamine | cytosol | 2.4.2.14 | RTMO00385 | -
5-Phospho-D-ribosylamine:glycine ligase (ADP-forming) | ATP + Glycine + 5-Phosphoribosylamine → H+ + ADP + 5'-Phosphoribosylglycinamide + Orthophosphate | cytosol | 6.3.4.13 | RTMO00389 | -
10-Formyltetrahydrofolate:5-phosphoribosylglycinamide formyltransferase | 10-Formyltetrahydrofolate + 5'-Phosphoribosylglycinamide ⇌ H+ + Tetrahydrofolate + 5'-Phosphoribosyl-N-formylglycinamide | cytosol | 2.1.2.2 | RTMO00387 | -
5-Phosphoribosylformylglycinamide:L-glutamine amido-ligase (ADP-forming) | H2O + ATP + L-Glutamine + 5'-Phosphoribosyl-N-formylglycinamide → L-Glutamate + H+ + ADP + Orthophosphate + 2-(Formamido)-N1-(5'-phosphoribosyl)acetamidine | cytosol | 6.3.5.3 | RTMO00384 or RTMO00382 or RTMO00383 | -
2-(Formamido)-N1-(5-phosphoribosyl)acetamidine cyclo-ligase (ADP-forming) | ATP + 2-(Formamido)-N1-(5'-phosphoribosyl)acetamidine → Aminoimidazole + H+ + ADP + Orthophosphate | cytosol | 6.3.3.1 | RTMO00386 | -
5-amino-1-(5-phospho-D-ribosyl)imidazole:carbon-dioxide ligase (ADP-forming) | Aminoimidazole + ATP + HCO3- → 5-Carboxyamino-1-(5-phospho-D-ribosyl)imidazole + ADP + Orthophosphate | cytosol | 6.3.4.18 | RTMO00379 | -
5-carboxyamino-1-(5-phospho-D-ribosyl)imidazole carboxymutase | 5-Carboxyamino-1-(5-phospho-D-ribosyl)imidazole ⇌ 1-(5-Phospho-D-ribosyl)-5-amino-4-imidazolecarboxylate + H+ | cytosol | 5.4.99.18 | RTMO12345 | -
1-(5-Phosphoribosyl)-5-amino-4-carboxyimidazole:L-aspartate ligase (ADP-forming) | 1-(5-Phospho-D-ribosyl)-5-amino-4-imidazolecarboxylate + ATP + L-Aspartate + H+ → 1-(5'-Phosphoribosyl)-5-amino-4-(N-succinocarboxamide)-imidazole + ADP + Orthophosphate | cytosol | 6.3.2.6 | RTMO00381 | -
1-(5-Phosphoribosyl)-5-amino-4-(N-succinocarboxamide)-imidazole AMP-lyase | 1-(5'-Phosphoribosyl)-5-amino-4-(N-succinocarboxamide)-imidazole ⇌ Fumarate + 3 H+ + 1-(5'-Phosphoribosyl)-5-amino-4-imidazolecarboxamide | cytosol | 4.3.2.2 | RTMO00380 | -
1-(5-Phosphoribosyl)-5-amino-4-imidazolecarboxamide:pyrophosphate phosphoribosyltransferase | Pyrophosphate + H+ + 1-(5'-Phosphoribosyl)-5-amino-4-imidazolecarboxamide ⇌ 5-Amino-4-imidazolecarboxyamide + 5-Phospho-alpha-D-ribose 1-diphosphate | cytosol | 2.4.2.7 | RTMO04957 | -
XMP:pyrophosphate phosphoribosyltransferase | 5-Phospho-alpha-D-ribose 1-diphosphate + Xanthine → Pyrophosphate + Xanthosine (xmp_c) + H+ | cytosol | 2.4.2.22 | RTMO04344 or RTMO02962 | -
Xanthosine-5-phosphate:ammonia ligase (AMP-forming) | Ammonium + ATP + Xanthosine (xmp_c) → GMP + Pyrophosphate + AMP + 2 H+ | cytosol | 6.3.5.2 | RTMO00367 | -
Xanthosine-5-phosphate:L-glutamine amido-ligase (AMP-forming) | H2O + ATP + Xanthosine (xmp_c) + L-Glutamine → GMP + Pyrophosphate + AMP + L-Glutamate + 2 H+ | cytosol | 6.3.5.2 | RTMO00367 | -
xanthosine 5-phosphate phosphohydrolase | H2O + Xanthosine (xmp_c) → Xanthosine (xtsn_c) + H+ + Orthophosphate | cytosol | 3.1.3.5 | RTMO03070 or RTMO02081 | -
Xanthosine:orthophosphate ribosyltransferase | Xanthosine (xtsn_c) + H+ + Orthophosphate ⇌ Xanthine + Ribose 1-phosphate | cytosol | 2.4.2.1, 2.4.2.- | RTMO00732 or RTMO05095 or RTMO01098 | -
N-Ribosylnicotinamide:orthophosphate ribosyltransferase | N-Ribosylnicotinamide + Orthophosphate ⇌ Niacinamide + Ribose 1-phosphate | cytosol | 2.4.2.1 | RTMO00732 or RTMO01098 | -
Nicotinate D-ribonucleoside:orthophosphate ribosyltransferase | Nicotinate (nicrns_c) + Orthophosphate ⇌ Nicotinate (nac_c) + Ribose 1-phosphate | cytosol | 2.4.2.1 | RTMO00732 or RTMO01098 | -
10-Formyltetrahydrofolate:5-phosphoribosyl-5-amino-4-imidazolecarboxamide formyltransferase | 10-Formyltetrahydrofolate + 1-(5'-Phosphoribosyl)-5-amino-4-imidazolecarboxamide ⇌ Tetrahydrofolate + 1-(5'-Phosphoribosyl)-5-formamido-4-imidazolecarboxamide | cytosol | 2.1.2.3 | RTMO00388 | -
IMP 1,2-hydrolase (decyclizing) | H2O + IMP ⇌ 1-(5'-Phosphoribosyl)-5-formamido-4-imidazolecarboxamide | cytosol | 3.5.4.10 | RTMO00388 | -
N6-(1,2-dicarboxyethyl)AMP AMP-lyase (fumarate-forming) | N6-(1,2-Dicarboxyethyl)-AMP ⇌ Fumarate + AMP + H+ | cytosol | 4.3.2.2 | RTMO00380 | -
IMP:NAD+ oxidoreductase | H2O + IMP + NAD+ → Xanthosine (xmp_c) + NADH + H+ | cytosol | 1.1.1.205 | RTMO02904 | -
IMP:L-aspartate ligase (GDP-forming) | IMP + GTP + L-Aspartate → GDP + 2 H+ + N6-(1,2-Dicarboxyethyl)-AMP + Orthophosphate | cytosol | 6.3.4.4 | RTMO02869 | -
ATP:pyruvate 2-O-phosphotransferase | Phosphoenolpyruvate + ADP → ATP + Pyruvate | cytosol | 2.7.1.40 | RTMO02253 | -
ATP:GDP phosphotransferase | ATP + GDP ⇌ GTP + ADP | cytosol | 2.7.4.6 | RTMO05248 or RTMO04294 | -
GTP phosphohydrolase | H2O + GTP → GDP + H+ + Orthophosphate | cytosol | 3.6.1.5, 3.6.5.5, 3.6.1.15, 3.6.5.3, 3.6.5.1, 3.6.5.2, 3.6.5.6, 3.6.5.4 | RTMO05273 | -
ATP:GTP 3-diphosphotransferase | ATP + GTP → AMP + Guanosine3'-diphosphate5'-triphosphate | cytosol | 2.7.6.5 | RTMO04956 | -
guanosine 3-diphosphate 5-triphosphate 5-phosphohydrolase | H2O + 3 H+ + Guanosine3'-diphosphate5'-triphosphate → Guanosine 3'-diphosphate 5'-diphosphate + Orthophosphate | cytosol | 3.6.1.40 | RTMO01592 or RTMO01591 | -
guanosine-3,5-bis(diphosphate) 3-diphosphohydrolase | Guanosine 3'-diphosphate 5'-diphosphate + H2O → Pyrophosphate + GDP + 5 H+ | cytosol | 3.1.7.2 | RTMO04956 | -
GTP:pyruvate 2-O-phosphotransferase | GDP + Phosphoenolpyruvate → Pyruvate + GTP | cytosol | 2.7.1.40 | RTMO02253 | -
cytidine-5-monophosphate phosphohydrolase | H2O + CMP → Cytidine + H+ + Orthophosphate | cytosol | 3.1.3.5, 3.1.3.91 | RTMO03070 or RTMO02081 | -
ATP:CDP phosphotransferase | ATP + CDP ⇌ CTP + H+ + ADP | cytosol | 2.7.4.6 | RTMO04294 or RTMO05248 | -
CTP:pyruvate 2-O-phosphotransferase | Phosphoenolpyruvate + CDP → Pyruvate + CTP + H+ | cytosol | 2.7.1.40 | RTMO02253 | -
Thiamin diphosphate phosphohydrolase | H2O + Thiamine diphosphate → Thiamin monophosphate + H+ + Orthophosphate | cytosol | 3.6.1.15 | RTMO04972 | -
UTP:pyruvate 2-O-phosphotransferase | UDP + Phosphoenolpyruvate → Pyruvate + UTP | cytosol | 2.7.1.40 | RTMO02253 | -
ATP:IDP phosphotransferase | ATP + IDP ⇌ ITP + ADP | cytosol | 2.7.4.6 | RTMO05248 or RTMO04294 | -
ITP:pyruvate 2-O-phosphotransferase | Phosphoenolpyruvate + IDP → Pyruvate + ITP | cytosol | 2.7.1.40 | RTMO02253 | -
uridine 5-monophosphate phosphohydrolase | H2O + UMP → Uridine + H+ + Orthophosphate | cytosol | 3.1.3.5 | RTMO03070 or RTMO02081 | -
ADP-ribose ribophosphohydrolase | H2O + ADP-ribose → D-Ribose 5-phosphate + AMP + H+ | cytosol | 3.6.1.53, 3.6.1.13 | RTMO04118 or RTMO02665 or RTMO01106 or RTMO04998 or RTMO04138 or RTMO00397 or RTMO03704 or RTMO03284 or RTMO03996 or RTMO03299 or RTMO00285 or RTMO04085 or RTMO04041 or RTMO04593 | -
2-Deoxyadenosine 5-diphosphate:oxidized-thioredoxin 2-oxidoreductase | thioredoxin (trdrd_c) + H+ + ADP → thioredoxin (trdox_c) + H2O + dADP | cytosol | 1.17.4.1 | RTMO00039 or RTMO04034 or RTMO04031 or RTMO00041 | -
ATP:dADP phosphotransferase | dADP + ATP ⇌ dATP + ADP | cytosol | 2.7.4.6 | RTMO04294 or RTMO05248 | -
ATP:dAMP phosphotransferase | ATP + dAMP ⇌ dADP + ADP | cytosol | 2.7.4.11 | RTMO05248 | -
2-Deoxyguanosine 5-diphosphate:oxidized-thioredoxin 2-oxidoreductase | thioredoxin (trdrd_c) + GDP → thioredoxin (trdox_c) + H2O + dGDP | cytosol | 1.17.4.1 | RTMO04034 or RTMO04031 or RTMO00041 or RTMO00039 | -
ATP:dGDP phosphotransferase | ATP + dGDP ⇌ dGTP + ADP | cytosol | 2.7.4.6 | RTMO04294 or RTMO05248 | -
dGTP:pyruvate 2-O-phosphotransferase | dGDP + Phosphoenolpyruvate → Pyruvate + dGTP | cytosol | 2.7.1.40 | RTMO02253 | -
ATP:dGMP phosphotransferase | ATP + dGMP ⇌ dGDP + ADP | cytosol | 2.7.4.13, 2.7.4.12, 2.7.4.8 | RTMO02531 | -
2-Deoxycytidine diphosphate:oxidized-thioredoxin 2-oxidoreductase | thioredoxin (trdrd_c) + CDP → thioredoxin (trdox_c) + H2O + dCDP | cytosol | 1.17.4.1 | RTMO04031 or RTMO00041 or RTMO04034 or RTMO00039 | -
ATP:dCDP phosphotransferase | ATP + dCDP ⇌ dCTP + ADP | cytosol | 2.7.4.6 | RTMO05248 or RTMO04294 | -
ATP:dTDP phosphotransferase | ATP + dTDP ⇌ dTTP + ADP | cytosol | 2.7.4.6 | RTMO04294 or RTMO05248 | -
2-deoxyuridine 5-monophosphate phosphohydrolase | H2O + dUMP → Deoxyuridine + H+ + Orthophosphate | cytosol | 3.1.3.5, 3.1.3.89 | RTMO03070 or RTMO02081 | -
nicotinamide ribonucleotide phosphohydrolase | H2O + Nicotinamide → H+ + N-Ribosylnicotinamide + Orthophosphate | cytosol | 3.1.3.5, 3.1.3.- | RTMO03070 or RTMO02081 | -
Deamino-NAD+ nucleotidohydrolase | H2O + Deamino-NAD+ → AMP + Nicotinate ribonucleotide + H+ | cytosol | 3.6.1.9, 3.6.1.22 | RTMO03749 | -
nicotinate D-ribonucleotide phosphohydrolase | H2O + Nicotinate ribonucleotide → Nicotinate (nicrns_c) + H+ + Orthophosphate | cytosol | 3.1.3.5, 3.1.3.- | RTMO02081 or RTMO03070 | -
alpha-D-glucose 1,6-phosphomutase | D-Glucose ⇌ Glucose 6-phosphate | cytosol | 5.4.2.2, 5.4.2.8, 5.4.2.5 | RTMO05282 or RTMO02036 | -
Ribonucleoside-diphosphate reductase (UDP) | thioredoxin (trdrd_c) + UDP → thioredoxin (trdox_c) + H2O + dUDP | cytosol | 1.17.4.1 | RTMO06045 | -
ATP:dUDP phosphotransferase | ATP + dUDP ⇌ dUTP + ADP | cytosol | 2.7.4.6 | RTMO05248 or RTMO04294 | -
Sulfate adenylyltransferase | ATP + H+ + Sulfate → Pyrophosphate + Adenosine 5-phosphosulfate | cytosol | 2.7.7.4 | RTMO06056 | -
Adenylyl-sulfate kinase | ATP + Adenosine 5-phosphosulfate → H+ + ADP + 3-Phosphoadenylyl sulfate | cytosol | 2.7.1.25 | RTMO06057 | -
2-deoxycytidine 5-monophosphate phosphohydrolase | H2O + dCMP → Deoxycytidine + H+ + Orthophosphate | cytosol | 3.1.3.5, 3.1.3.89 | RTMO03070 or RTMO02081 | -
ATP:deoxycitidine 5-phosphotransferase | ATP + Deoxycytidine → dCMP + ADP | cytosol | 2.7.1.74, 2.7.1.145 | RTMO02909 | -
ATP:deoxyguanosine 5-phosphotransferase | ATP + Deoxyguanosine → dGMP + ADP | cytosol | 2.7.1.113, 2.7.1.145 | RTMO02910 | -
2-deoxyguanosine 5-monophosphate phosphohydrolase | H2O + dGMP → Deoxyguanosine + H+ + Orthophosphate | cytosol | 3.1.3.5, 3.1.3.89 | RTMO02081 or RTMO03070 | -
2-deoxyadenosine 5-monophosphate phosphohydrolase | H2O + dAMP → Deoxyadenosine + H+ + Orthophosphate | cytosol | 3.1.3.5, 3.1.3.89 | RTMO03070 or RTMO02081 | -
ATP:deoxyadenosine 5-phosphotransferase | ATP + Deoxyadenosine → dAMP + ADP | cytosol | 2.7.1.76, 2.7.1.145 | RTMO02909 | -

Genes: RTMO00197, RTMO00196, RTMO00193, RTMO00194, RTMO04075, RTMO00373, RTMO03395, RTMO02535, RTMO04972, RTMO03714, RTMO00200, RTMO01034, RTMO00201, RTMO00199, RTMO00198, RTMO05248, RTMO01680, RTMO01679, RTMO01678, RTMO04294, RTMO02081, RTMO03070, RTMO02909, RTMO02962, RTMO04957, RTMO02253, RTMO02531, RTMO05273, RTMO04956, RTMO02943, RTMO04118, RTMO02665, RTMO01106, RTMO04998, RTMO04138, RTMO00397, RTMO03704, RTMO03284, RTMO03996, RTMO03299, RTMO00285, RTMO04085, RTMO04041, RTMO04593, RTMO05282, RTMO02036, RTMO01099, RTMO00385, RTMO00380, RTMO00388, RTMO02904, RTMO02869, RTMO04344, RTMO00367, RTMO00392, RTMO00732, RTMO01098, RTMO02910, RTMO00039, RTMO04034, RTMO04031, RTMO00041, RTMO05095, RTMO03749, RTMO01592, RTMO01591, RTMO00389, RTMO00386, RTMO00387, RTMO00384, RTMO00382, RTMO00383, RTMO00381, RTMO12345, RTMO00379, RTMO06045, RTMO06056, RTMO06057